Organism: Homo sapiens
Source: CollecTRI2
Regulator class: DNA-binding transcription factor
Content: signed links from curated resources and from text mining of abstracts (ExTRI2); counts in brackets are statements of an increase or a decrease

Activated targets (9):
- CDKN1A (cyclin dependent kinase inhibitor 1A): ExTRI2 (3 up, 0 down); PMID 32606804, 25345926
- CSH1 (chorionic somatomammotropin hormone 1): ExTRI2; PMID 15457851
- FLG (filaggrin): ExTRI2, TRRUST, SIGNOR (5 up, 0 down); PMID 21256618
- HES1 (hes family bHLH transcription factor 1): ExTRI2; PMID 26451648
- HEY2 (hes related family bHLH transcription factor with YRPW motif 2): ExTRI2; PMID 26451648
- LORICRIN (loricrin cornified envelope precursor protein): TRRUST; PMID 21256618
- MYOG (myogenin): ExTRI2 (2 up, 0 down); PMID 17192267
- PGR (progesterone receptor): ExTRI2; PMID 16076101
- SLC12A2 (solute carrier family 12 member 2): ExTRI2; PMID 37390823

Repressed targets (21):
- CDK4 (cyclin dependent kinase 4): ExTRI2; PMID 32606804
- CXCR4 (C-X-C motif chemokine receptor 4): ExTRI2; PMID 32533098
- SNAI1 (snail family transcriptional repressor 1): ExTRI2 (1 up, 1 down); PMID 28146149
- CCND1 (cyclin D1): ExTRI2; PMID 32606804
- VCAN (versican): ExTRI2; PMID 35559863
- ADIPOQ (adiponectin, C1Q and collagen domain containing): ExTRI2; PMID 32647304
- ID2 (inhibitor of DNA binding 2): ExTRI2; PMID 20565746
- FABP4 (fatty acid binding protein 4): ExTRI2; PMID 32647304
- IVL (involucrin): ExTRI2; PMID 20226564
- FOS (Fos proto-oncogene, AP-1 transcription factor subunit): TRRUST, GEREDB, NTNU Curated (0 up, 2 down); PMID 19173292
- PLIN1 (perilipin 1): ExTRI2; PMID 32647304
- COL1A1 (collagen type I alpha 1 chain): ExTRI2; PMID 35559863
- SRF (serum response factor): ExTRI2 (0 up, 2 down); PMID 17576768, 16939210
- PPARG (peroxisome proliferator activated receptor gamma): ExTRI2; PMID 22715886
- MDM2 (MDM2 proto-oncogene): ExTRI2; PMID 25345926
- IL2 (interleukin 2): ExTRI2 (0 up, 2 down); PMID 26170384
- PLIN4 (perilipin 4): ExTRI2; PMID 32647304
- FN1 (fibronectin 1): ExTRI2 (0 up, 2 down); PMID 35559863
- HOXA10 (homeobox A10): ExTRI2; PMID 20565746
- GJA5 (gap junction protein alpha 5): ExTRI2; PMID 18926829
- CXCL12 (C-X-C motif chemokine ligand 12): ExTRI2 (1 up, 2 down); PMID 32533098

Targets with no sign in the literature, given a negative sign by the database's default rules (7):
- ITGA4 (integrin subunit alpha 4): ExTRI2; PMID 23938949
- EPHA2 (EPH receptor A2): ExTRI2; PMID 24287901
- RHCG (Rh family C glycoprotein): ExTRI2; PMID 37664450
- S100B (S100 calcium binding protein B): ExTRI2; PMID 28162020
- EPC1 (enhancer of polycomb 1): ExTRI2; PMID 17192267
- PIEZO1 (piezo type mechanosensitive ion channel component 1 (Er blood group)): ExTRI2; PMID 32305458
- POT1 (protection of telomeres 1): ExTRI2; PMID 25934589

Regulator: HOPX (HOP homeobox)
